EC 3.1.1.8: cholinesterase (BRENDA) (part 14 of 26)
Reaction: an acylcholine + H2O = choline + a carboxylate

Ki (continued):
- 0.0008 mM for (R,S)-1-benzyl-4-[(5,6-dimethoxy-1-indanon)-2-yl]methylpiperidine hydrochloride (pH 8, 25°C, Q119Y/V288F/A328Y mutant); Homo sapiens [Saxena 2003]
- 0.0008 mM for decamethonium (pH 8.0, 22°C); Homo sapiens [Saxena 2018]
- 0.0008 mM for thioflavin T (pH and temperature not specified in the publication); Homo sapiens [Meirer 2016]
- 0.00086 mM for 10-(cycloheptylcarbonyl)-10H-phenothiazine (pH 8.0, 23°C); Homo sapiens [Darvesh 2004]
- 0.001 mM for di-n-butyl 3,5-dimethylphenyl phosphate (pH 7.5, 25°C); Equus caballus [Nakayama 2017]
- 0.001-0.0019 mM for metoclopramide (competitive inhibition); Homo sapiens [Graham 1995]
- 0.0011 mM for lovastatin; Equus caballus [Zhan 2005, Chiou 2005]
- 0.00111 mM for (R,S)-1-benzyl-4-[(5,6-dimethoxy-1-indanon)-2-yl]methylpiperidine hydrochloride (pH 8, 25°C, wild-type enzyme); Homo sapiens [Saxena 2003]
- 0.00111 mM for methylene blue (pH 8.0, 25°C); Equus caballus [Yuecel 2008]
- 0.0012 mM for nifedipine; Equus caballus [Zhan 2005, Chiou 2005]
- 0.0012 mM for Succinylcholine (45°C); Homo sapiens [Cengiz 2002]
- 0.00126 mM for 10-(cyclohexylcarbonyl)-10H-phenothiazine (pH 8.0, 23°C); Homo sapiens [Darvesh 2004]
- 0.0013 mM for phenserine (22°C); Homo sapiens [Cerasoli 2005]
- 0.00166 mM for nile red (pH 8.0, 25°C); Equus caballus [Yuecel 2008]
- 0.00168 mM for 10-(cyclohexylacetyl)-10H-phenothiazine (pH 8.0, 23°C); Homo sapiens [Darvesh 2004]
- 0.0017 mM for 2-(trifluoromethyl)phenyl butylcarbamate (pH 7.0, 25°C, selectivity for EC 3.1.1.8 over EC 3.1.1.7 is 0.11); Equus caballus [Lin 2005]
- 0.00177 mM for 1,3-bis[5(diethyl-o-nitrobenzylammonium)pentyl]-6-methyluracil dibromide (pH and temperature not specified in the publication); Homo sapiens [Petrov 2018]
- 0.0019 mM for 1,5-bis(4-allyldimethylammoniumphenyl)pentan-3-one dibromide (pH 8.0, 22°C); Homo sapiens [Saxena 2018]
- 0.0019 mM for di-n-butyl 2-naphthyl phosphate (pH 7.5, 25°C); Equus caballus [Nakayama 2017]
- 0.0019 mM for hydralazine; Equus caballus [Zhan 2005]
- 0.0019 mM for hydralazine HCl; Equus caballus [Chiou 2005]
- 0.0019 mM for pararosaniline (25°C, pH 8.0); Homo sapiens [Kucukkilinc 2005]
- 0.00192 mM for decursidin (pH 8.0, 22°C); Equus caballus [Ali 2018]
- 0.002 mM for benzyl di-n-butyl phosphate (pH 7.5, 25°C); Equus caballus [Nakayama 2017]
- 0.0022 mM for ethopropazine (pH 7.0, 25°C, recombinant enzyme); Bos taurus [Dafferner 2017]
- 0.00222 mM for 10-(cyclopentylacetyl)-10H-phenothiazine (pH 8.0, 23°C); Homo sapiens [Darvesh 2004]
- 0.00226 mM for abamectin (pH 7.5, 37°C); Equus caballus [Terali 2018]
- 0.0024 mM for (R,S)-1-benzyl-4-[(5,6-dimethoxy-1-indanon)-2-yl]methylpiperidine hydrochloride (pH 8, 25°C, A277W mutant); Homo sapiens [Saxena 2003]
- 0.0024 mM for 2-(4-morpholino)ethyl phenothiazine carbamate (23°C); Homo sapiens [Darvesh 2008]
- 0.0025 mM for 2-(dimethylamino)ethyl 10H-phenothiazine-10-carboxylate (23°C); Homo sapiens [Darvesh 2008]
- 0.0032 mM for 2-(1-piperidinyl)ethyl phenothiazine carbamate (23°C); Homo sapiens [Darvesh 2008]
- 0.0032 mM for Benzoylcholine (37°C); Homo sapiens [Cengiz 2002]
- 0.0032 mM for cyclopentyl phenothiazine carbamate (23°C); Homo sapiens [Darvesh 2008]
- 0.0033 mM for (S)-3-benzoyloxy-1-benzylquinuclidinium bromide (24°C); Equus caballus [Primozic 2003]
- 0.0035 mM for (R,S)-1-benzyl-4-[(5,6-dimethoxy-1-indanon)-2-yl]methylpiperidine hydrochloride (pH 8, 25°C, V288F mutant); Homo sapiens [Saxena 2003]
- 0.00359 mM for 10-(3,3-dimethylbutanoyl)-10H-phenothiazine (pH 8.0, 23°C); Homo sapiens [Darvesh 2004]
- 0.0039 mM for (R,S)-1-benzyl-4-[(5,6-dimethoxy-1-indanon)-2-yl]methylpiperidine hydrochloride (pH 8, 25°C, A328Y mutant); Homo sapiens [Saxena 2003]
- 0.0042 mM for 2-ethylphenyl butylcarbamate (pH 7.0, 25°C, selectivity for EC 3.1.1.8 over EC 3.1.1.7 is 0.4); Equus caballus [Lin 2005]
- 0.00421 mM for 10-(cyclopentylcarbonyl)-10H-phenothiazine (pH 8.0, 23°C); Homo sapiens [Darvesh 2004]
- 0.0043 mM for tert-butyl 10H-phenothiazine-10-carboxylate (23°C); Homo sapiens [Darvesh 2008]
- 0.0045 mM for decamethonium (pH and temperature not specified in the publication); Homo sapiens [Meirer 2016]
- 0.0045 mM for pararosaniline (pH 8.0, 25°C); Equus caballus [Yuecel 2008]
- 0.0048 mM for 10-(cyclobutylcarbonyl)-10H-phenothiazine (pH 8.0, 23°C); Homo sapiens [Darvesh 2004]
- 0.005 mM for Succinylcholine (37°C); Homo sapiens [Cengiz 2002]
- 0.00544 mM for (6R,7S)-6-methoxy-8,8-dimethyl-2-oxo-7,8-dihydro-2H,6H-benzo[1,2-b:5,4-b']dipyran-7-yl 3-methylbut-2-enoate (pH 8.0, 22°C); Equus caballus [Ali 2018]
- 0.00633 mM for 10-(2,2-dimethylpropanoyl)-10H-phenothiazine (pH 8.0, 23°C); Homo sapiens [Darvesh 2004]
- 0.00637 mM for 10-hexanoyl-10H-phenothiazine (pH 8.0, 23°C); Homo sapiens [Darvesh 2004]
- 0.00643 mM for 10-(2-ethylbutanoyl)-10H-phenothiazine (pH 8.0, 23°C); Homo sapiens [Darvesh 2004]
- 0.00646 mM for 10-(3-methylbutanoyl)-10H-phenothiazine (pH 8.0, 23°C); Homo sapiens [Darvesh 2004]
- 0.0069 mM for galangin; Homo sapiens [Katalinic 2010]
- 0.007 mM for Benzoylcholine (45°C); Homo sapiens [Cengiz 2002]
- 0.007 mM for S-DEPP (pH 8.0, 25°C); Equus caballus [Mohammed 2017]
- 0.008 mM for di-n-butyl 4-methylphenyl phosphate (pH 7.5, 25°C); Equus caballus [Nakayama 2017]
- 0.00831 mM for 10-heptanoyl-10H-phenothiazine (pH 8.0, 23°C); Homo sapiens [Darvesh 2004]
- 0.0085 mM for (+)-cocaine (pH 7.4, 25°C); Homo sapiens [Zhan 2003]
- 0.009 mM for (-)-cocaine (pH 7.4, 37°C); Homo sapiens [Zhan 2003]
- 0.009 mM for di-n-butyl 3,4-dimethylphenyl phosphate (pH 7.5, 25°C); Equus caballus [Nakayama 2017]
- 0.009 mM for phenyl butylcarbamate (pH 7.0, 25°C, selectivity for EC 3.1.1.8 over EC 3.1.1.7 is 0.8); Equus caballus [Lin 2005]
- 0.0093 mM for 1,5-bis(4-allyldimethylammoniumphenyl)pentan-3-one dibromide (pH 8.0, 22°C); Sus scrofa [Saxena 2018]
- 0.0102 mM for 10-pentanoyl-10H-phenothiazine (pH 8.0, 23°C); Homo sapiens [Darvesh 2004]
- 0.0102 mM for methyl carbamate (23°C); Homo sapiens [Darvesh 2008]
- 0.0109 mM for 10-(chloroacetyl)-10H-phenothiazine (pH 8.0, 23°C); Homo sapiens [Darvesh 2004]
- 0.011 mM for 2-methylphenyl butylcarbamate (pH 7.0, 25°C, selectivity for EC 3.1.1.8 over EC 3.1.1.7 is 1.1); Equus caballus [Lin 2005]
- 0.011 mM for biphenyl-2-yl butylcarbamate (pH 7.0, 25°C, selectivity for EC 3.1.1.8 over EC 3.1.1.7 is 1.0); Equus caballus [Lin 2005]
- 0.011 mM for di-n-butyl 3,4,5-trimethylphenyl phosphate (pH 7.5, 25°C); Equus caballus [Nakayama 2017]
- 0.01102 mM for (6R,7S)-6-(acetyloxy)-8,8-dimethyl-2-oxo-7,8-dihydro-2H,6H-benzo[1,2-b:5,4-b']dipyran-7-yl (2Z)-2-methylbut-2-enoate (pH 8.0, 22°C); Equus caballus [Ali 2018]
- 0.01106 mM for (6R,7S)-6-hydroxy-8,8-dimethyl-2-oxo-7,8-dihydro-2H,6H-benzo[1,2-b:5,4-b']dipyran-7-yl (2E)-2-methylbut-2-enoate (pH 8.0, 22°C); Equus caballus [Ali 2018]
- 0.0117 mM for propidium (pH 8.0, 22°C); Sus scrofa [Saxena 2018]
- 0.0129 mM for (R,S)-1-benzyl-4-[(5,6-dimethoxy-1-indanon)-2-yl]methylpiperidine hydrochloride (pH 8, 25°C, Q119Y mutant); Homo sapiens [Saxena 2003]
- 0.013 mM for 2-chlorophenyl butylcarbamate (pH 7.0, 25°C, selectivity for EC 3.1.1.8 over EC 3.1.1.7 is 0.6); Equus caballus [Lin 2005]
- 0.0132 mM for 10-isobutyryl-10H-phenothiazine (pH 8.0, 23°C); Homo sapiens [Darvesh 2004]
- 0.0134 mM for n-butyl carbamate (23°C); Homo sapiens [Darvesh 2008]
- 0.014 mM for di-n-butyl 4-methylbenzyl phosphate (pH 7.5, 25°C); Equus caballus [Nakayama 2017]
- 0.016 mM for di-n-butyl 3-methylphenyl phosphate (pH 7.5, 25°C); Equus caballus [Nakayama 2017]
- 0.0162 mM for 10-butyryl-10H-phenothiazine (pH 8.0, 23°C); Homo sapiens [Darvesh 2004]
- 0.017 mM for 2-methoxyphenyl butylcarbamate (pH 7.0, 25°C, selectivity for EC 3.1.1.8 over EC 3.1.1.7 is 2.5); Equus caballus [Lin 2005]
- 0.01751 mM for (6R,7S)-6-hydroxy-8,8-dimethyl-2-oxo-7,8-dihydro-2H,6H-benzo[1,2-b:5,4-b']dipyran-7-yl 3-methylbut-2-enoate (pH 8.0, 22°C); Equus caballus [Ali 2018]
- 0.0181 mM for iso-propyl carbamate (23°C); Homo sapiens [Darvesh 2008]
- 0.0185 mM for edrophonium (pH 8.0, 22°C); Sus scrofa [Saxena 2018]
- 0.022 mM for 2-tert-butoxyphenyl butylcarbamate (pH 7.0, 25°C, selectivity for EC 3.1.1.8 over EC 3.1.1.7 is 4); Equus caballus [Lin 2005]
- 0.022 mM for di-n-butyl naphthalen-1-yl phosphate (pH 7.5, 25°C); Equus caballus [Nakayama 2017]
- 0.0228 mM for (R,S)-1-benzyl-4-[(5,6-dimethoxy-1-indanon)-2-yl]methylpiperidine hydrochloride (pH 8, 25°C, A328F mutant); Homo sapiens [Saxena 2003]
- 0.0231 mM for 10-(cyclopropylcarbonyl)-10H-phenothiazine (pH 8.0, 23°C); Homo sapiens [Darvesh 2004]
- 0.0234 mM for ethyl carbamate (23°C); Homo sapiens [Darvesh 2008]
- 0.024 mM for di-n-butyl 3-methylbenzyl phosphate (pH 7.5, 25°C); Equus caballus [Nakayama 2017]
- 0.0256 mM for 10-propionyl-10H-phenothiazine (pH 8.0, 23°C); Homo sapiens [Darvesh 2004]
- 0.02606 mM for (6R,7S)-7-hydroxy-8,8-dimethyl-2-oxo-7,8-dihydro-2H,6H-benzo[1,2-b:5,4-b']dipyran-6-yl 4-methylpent-3-enoate (pH 8.0, 22°C); Equus caballus [Ali 2018]
- 0.027 mM for 4-(aminocarbonyl)-1-(((2-((Z)-(hydroxyimino)methyl)pyridinium-1-yl)methoxy)methyl)pyridinium dichloride (pH 7.0, 25°C); Mus musculus [Kovarik 2006]
- 0.0286 mM for (-)-huperzine A (pH 8.0, 22°C); Sus scrofa [Saxena 2018]
- 0.0296 mM for 10-(methoxyacetyl)-10H-phenothiazine (pH 8.0, 23°C); Homo sapiens [Darvesh 2004]
- 0.03 mM for (R,S)-1-benzyl-4-[(5,6-dimethoxy-1-indanon)-2-yl]methylpiperidine hydrochloride (pH 8, 25°C, D70G mutant); Homo sapiens [Saxena 2003]
- 0.0318 mM for phenothiazine (pH 8.0, 23°C); Homo sapiens [Darvesh 2004]
- 0.0322 mM for chlorpromazine (pH 8.0, 23°C); Homo sapiens [Darvesh 2004]
- 0.0358 mM for 10-acetyl-10H-phenothiazine (pH 8.0, 23°C); Homo sapiens [Darvesh 2004]
- 0.0369 mM for N-methylphenothiazine (pH 8.0, 23°C); Homo sapiens [Darvesh 2004]
- 0.0374 mM for apigenin; Homo sapiens [Katalinic 2010]
- 0.043 mM for kaempferol; Homo sapiens [Katalinic 2010]
- 0.049 mM for edrophonium (pH and temperature not specified in the publication); Homo sapiens [Meirer 2016]
- 0.05 mM for butyrylthiocholine; Pseudomonas aeruginosa [Domenech 1991]
- 0.05 mM for di-n-butyl 2-methylphenyl phosphate (pH 7.5, 25°C); Equus caballus [Nakayama 2017]
- 0.0504 mM for edrophonium (pH 8.0, 22°C); Homo sapiens [Saxena 2018]
- 0.053 mM for di-n-butyl 2-phenylethyl phosphate (pH 7.5, 25°C); Equus caballus [Nakayama 2017]
- 0.059 mM for K114; Homo sapiens [Calic 2008]
- 0.068 mM for quercetin; Homo sapiens [Katalinic 2010]
- 0.06935 mM for loganin (pH and temperature not specified in the publication); Homo sapiens [Bhakta 2016]
- 0.071 mM for myricetin; Homo sapiens [Katalinic 2010]
- 0.072 mM for di-n-butyl 2-methylbenzyl phosphate (pH 7.5, 25°C); Equus caballus [Nakayama 2017]
- 0.0756 mM for (-)-huperzine A (pH 8.0, 22°C); Homo sapiens [Saxena 2018]
- 0.0875 mM for decamethonium (pH 8.0, 22°C); Sus scrofa [Saxena 2018]
- 0.09 mM for fisetin; Homo sapiens [Katalinic 2010]
- 0.09 mM for Harmane (pH and temperature not specified in the publication); Equus caballus [Torres 2012]
- 0.09506 mM for morroniside (pH and temperature not specified in the publication); Homo sapiens [Bhakta 2016]
- 0.12 mM for (R,S)-1-benzyl-4-[(5,6-dimethoxy-1-indanon)-2-yl]methylpiperidine hydrochloride (pH 8, 25°C, W82A mutant); Homo sapiens [Saxena 2003]
- 0.123 mM for paraoxon; Equus caballus [Debord 2009]
- 0.127 mM for K074; Homo sapiens [Calic 2008]
- 0.13502 mM for 7-O-galloyl-D-sedoheptulose (pH and temperature not specified in the publication); Homo sapiens [Bhakta 2016]
- 0.14 mM for 4-carbamoyl-1-(4-(3,5-dichloro-4-[(hydroxyimino)methyl]-pyridinium-1-yl)butyl)pyridinium (pH 7.4, 25°C); Homo sapiens [Zorbaz 2018]
- 0.15 mM for R-DEPP (pH 8.0, 25°C); Equus caballus [Mohammed 2017]
- 0.166 mM for luteolin; Homo sapiens [Katalinic 2010]
- 0.187 mM for 4-carbamoyl-1-[(2E)-4-(3,5-dichloro-4-[(hydroxyimino)methyl]-pyridinium-1-yl)but-2-en-1-yl]pyridinium (pH 7.4, 25°C); Homo sapiens [Zorbaz 2018]
- 0.195 mM for 4-carbamoyl-1-(4-(3,5-dichloro-4-[(hydroxyimino)methyl]-pyridinium-1-yl)propyl)pyridinium (pH 7.4, 25°C); Homo sapiens [Zorbaz 2018]
- 0.215 mM for asoxime (pH 7.4, 25°C); Homo sapiens [Zorbaz 2018]
- 0.26 mM for propyl phenothiazine carbamate (23°C); Homo sapiens [Darvesh 2008]
- 0.265 mM for 4-carbamoyl-1-(4-(3-chloro-4-[(hydroxyimino)methyl]-pyridinium-1-yl)butyl)pyridinium (pH 7.4, 25°C); Homo sapiens [Zorbaz 2018]
- 0.273 mM for 4-carbamoyl-1-(3-(3-chloro-4-[(hydroxyimino)methyl]-pyridinium-1-yl)propyl)pyridinium (pH 7.4, 25°C); Homo sapiens [Zorbaz 2018]
- 0.294 mM for 4-carbamoyl-1-[(2E)-4-(3-chloro-4-[(hydroxyimino)methyl]-pyridinium-1-yl)but-2-en-1-yl]pyridinium (pH 7.4, 25°C); Homo sapiens [Zorbaz 2018]
- 0.338 mM for K075; Homo sapiens [Calic 2008]
- 0.34 mM for 2-((Z)-(hydroxyimino)methyl)-1-methylpyridinium chloride (pH 7.0, 25°C); Mus musculus [Kovarik 2006]
- 0.39 mM for pralidoxime (pH 7.4, 25°C); Homo sapiens [Zorbaz 2018]
- 0.5 mM for rutin; Homo sapiens [Katalinic 2010]
- 10 mM for ambenonium; Vigna radiata var. radiata [Riov 1973]
- 11 mM for choline (37°C); Homo sapiens [Cengiz 2002]
- 11 mM for Tetramethylammonium (K339M mutant, pH 7, 25°C); Homo sapiens [Masson 2001]
- 15.89 mM for choline (45°C); Homo sapiens [Cengiz 2002]
- 2 mM for tetraethylammonium (wild-type, pH 7, 25°C); Homo sapiens [Masson 2001]
- 38 mM for cymserine (pH 7.0, 25°C); Homo sapiens [Kamal 2006]
- 4 mM for Tetramethylammonium (wild-type, pH 7, 25°C); Homo sapiens [Masson 2001]
- 400 mM for tetraethylammonium (W82A mutant, pH 7, 25°C); Homo sapiens [Masson 2001]
- 500 mM for Tetramethylammonium (W430A mutant, pH 7, 25°C); Homo sapiens [Masson 2001]
- 600 mM for Tetramethylammonium (W82A mutant, pH 7, 25°C); Homo sapiens [Masson 2001]
- 70 mM for Tetramethylammonium (E197G mutant, pH 7, 25°C); Homo sapiens [Masson 2001]

IC50:
- 0.00000103 mM for (+/-)-N-((1-(2,3-dihydro-1H-inden-2-yl)piperidin-3-yl)methyl)-N-(2-(dimethylamino)ethyl)-2-naphthamide (pH 8.0, 25°C); Homo sapiens [Kosak 2018]
- 0.0000018 mM for (3aS)-3a,8-dimethyl-1-(2-phenylethyl)-1,2,3,3a,8,8a-hexahydropyrrolo[2,3-b]indol-5-yl (cyclohexylmethyl)carbamate (pH not specified in the publication, at 37°C); Mus musculus [Takahashi 2010]
- 0.000003 mM for 4-methyl-N-(4-(8,9,10,11-tetrahydro-6H-azocino-[2,1-b]quinazolin-13(7H)-ylideneamino)butyl)-N-(3-(8,9,-10,11-tetrahydro-6H-azocino[2,1-b]quinazolin-13(7H)-ylideneamino)propyl)pentanamide (in 100 mM potassium dihydrogen phosphate buffer, pH 8.0, at 25°C); Equus caballus [Chen 2011]
- 0.0000034 mM for eserine (pH 7.4, 22°C); Parophrys vetulus [Rodriguez-Fuentes 2008]
- 0.000004 mM for N-(4-(2,3-dihydropyrrolo[2,1-b]quinazolin-9(1H)-ylideneamino)butyl)-N-(3-(2,3-dihydropyrrolo[2,1-b]quinazolin-9(1H)-ylideneamino)propyl)acetamide (in 100 mM potassium dihydrogen phosphate buffer, pH 8.0, at 25°C); Equus caballus [Chen 2011]
- 0.0000043 mM for (2xi)-1,4:3,6-dianhydro-2-O-(benzylcarbamoyl)-5-O-(phenoxycarbonyl)-D-arabino-hexitol (pH 7.4, 37°C); Homo sapiens [Carolan 2008]
- 0.00000479 mM for Carbaryl (pH 7.4, 25°C, versus propionylthiocholine); Eisenia andrei [Caselli 2006b]
- 0.0000048 mM for (9E,9'Z)-N,N'-heptane-1,7-diylbis(2,3-dihydropyrrolo[2,1-b]quinazolin-9(1H)-imine) (pH and temperature not specified in the publication); Equus caballus [Chen 2011]
- 0.0000048 mM for Carbaryl (versus propionylthiocholine); Eisenia andrei [Caselli 2006a]
- 0.00000491 mM for N-[(1-benzylpiperidin-3-yl)methyl]-N-(2-methoxyethyl)naphthalene-2-sulfonamide (pH 8.0, 25°C); Homo sapiens [Kosak 2018]
- 0.00000575 mM for Carbaryl (pH 7.4, 25°C, versus acetylthiocholine); Eisenia andrei [Caselli 2006b]
- 0.0000058 mM for carbaril (versus acetylthiocholine); Eisenia andrei [Caselli 2006a]
- 0.0000059 mM for N-(4-(2,3-dihydropyrrolo[2,1-b]quinazolin-9(1H)-ylideneamino)butyl)-N-(3-(2,3-dihydropyrrolo[2,1-b]quinazolin-9(1H)-ylideneamino)propyl) propionamide (in 100 mM potassium dihydrogen phosphate buffer, pH 8.0, at 25°C); Equus caballus [Chen 2011]
- 0.000006 mM for (2xi)-1,4:3,6-dianhydro-2-O-(benzylcarbamoyl)-5-O-(cyclopentylcarbonyl)-D-arabino-hexitol (pH 7.4, 37°C); Homo sapiens [Carolan 2008]
- 0.0000064 mM for tacrine (in 100 mM potassium dihydrogen phosphate buffer, pH 8.0, at 25°C); Equus caballus [Chen 2011]
- 0.0000066 mM for (3aS)-3a,8-dimethyl-1-(2-phenylethyl)-1,2,3,3a,8,8a-hexahydropyrrolo[2,3-b]indol-5-yl benzylcarbamate (pH not specified in the publication, at 37°C); Mus musculus [Takahashi 2010]
- 0.0000073 mM for N-ethyl-N-(4-[[8-(piperidin-1-yl)octyl]oxy]benzyl)ethanamine (pH and temperature not specified in the publication); Equus caballus [Yu 2010]
- 0.0000081 mM for 3-methyl-N-(4-(8,9,10,11-tetrahydro-6H-azocino-[2,1-b]quinazolin-13(7H)-ylideneamino)butyl)-N-(3-(8,9,-10,11-tetrahydro-6H-azocino[2,1-b]quinazolin-13(7H)-ylideneamino)propyl)butanamide (in 100 mM potassium dihydrogen phosphate buffer, pH 8.0, at 25°C); Equus caballus [Chen 2011]
- 0.0000091 mM for 8-[4-[(diethylamino)methyl]phenoxy]-N,N-dipropyloctan-1-amine (pH and temperature not specified in the publication); Equus caballus [Yu 2010]
- 0.00000947 mM for 1,5-bis-(4-allyldimethyl-ammoniumphenyl)-pentan-3-one dibromide (pH 7.4, 22°C, male fish); Pleuronichthys verticalis [Rodriguez-Fuentes 2008]
- 0.00001 mM for (-)-N1-phenethylnorphysostigmine (pH not specified in the publication, at 37°C); Mus musculus [Takahashi 2010]
- 0.00001 mM for tacrine; Equus caballus [Pan 2008]
- 0.0000106 mM for N-(4-(2,3-dihydropyrrolo[2,1-b]quinazolin-9(1H)-ylideneamino)butyl)-N-(3-(2,3-dihydropyrrolo[2,1-b]quinazolin-9(1H)-ylideneamino)propyl) methacrylamide (in 100 mM potassium dihydrogen phosphate buffer, pH 8.0, at 25°C); Equus caballus [Chen 2011]
- 0.000011 mM for N-ethyl-N-(4-[[8-(4-methylpiperazin-1-yl)octyl]oxy]benzyl)ethanamine (pH and temperature not specified in the publication); Equus caballus [Yu 2010]
- 0.000012 mM for (2xi)-1,4:3,6-dianhydro-2-O-(benzylcarbamoyl)-5-O-(biphenyl-4-ylcarbonyl)-D-arabino-hexitol (pH 7.4, 37°C); Homo sapiens [Carolan 2008]
- 0.000012 mM for eserine (pH 7.4, 25°C, versus propionylthiocholine); Eisenia andrei [Caselli 2006b]
- 0.000012 mM for eserine (versus propionylthiocholine); Eisenia andrei [Caselli 2006a]
- 0.000012 mM for tacrine (pH 8.0, 25°C); Homo sapiens [Kosak 2018]
- 0.0000129 mM for N-(4-(8,9,10,11-tetrahydro-6H-azocino[2,1-b]quinazolin-13(7H)-ylideneamino)butyl)-N-(3-(8,9,10,11-tetrahydro-6H-azocino[2,1-b]quinazolin-13(7H)-ylideneamino)propyl)-pentanamide (in 100 mM potassium dihydrogen phosphate buffer, pH 8.0, at 25°C); Equus caballus [Chen 2011]
- 0.000014 mM for (3aS)-3a,8-dimethyl-1-(2-phenylethyl)-1,2,3,3a,8,8a-hexahydropyrrolo[2,3-b]indol-5-yl hexylcarbamate (pH not specified in the publication, at 37°C); Mus musculus [Takahashi 2010]
- 0.000014 mM for 3,3'-[hexane-1,6-diylbis(oxy)]bis(5,8,9,13b-tetrahydro-6H-isoquinolino[1,2-a]isoquinoline) (pH and temperature not specified in the publication); Equus caballus [Schulze 2010]
- 0.000014 mM for N-ethyl-N-(4-[[8-(4-ethylpiperazin-1-yl)octyl]oxy]benzyl)ethanamine (pH and temperature not specified in the publication); Equus caballus [Yu 2010]
- 0.0000142 mM for eserine (versus acetylthiocholine); Eisenia andrei [Caselli 2006a]
- 0.0000144 mM for eserine (pH 7.4, 25°C, versus acetylthiocholine); Eisenia andrei [Caselli 2006b]
- 0.000015 mM for N,N-dibutyl-10-[4-[(diethylamino)methyl]phenoxy]decan-1-amine (pH and temperature not specified in the publication); Equus caballus [Yu 2010]
- 0.000015 mM for N-ethyl-N-(4-[[8-(pyrrolidin-1-yl)octyl]oxy]benzyl)ethanamine (pH and temperature not specified in the publication); Equus caballus [Yu 2010]
- 0.000016 mM for (3aS)-3a,8-dimethyl-1-(2-phenylethyl)-1,2,3,3a,8,8a-hexahydropyrrolo[2,3-b]indol-5-yl (2-phenylethyl)carbamate (pH not specified in the publication, at 37°C); Mus musculus [Takahashi 2010]
- 0.000016 mM for 2-(4-(((7-(diethylamino)-2,4-dioxo-2H-chromen-3(4H)-ylidene)methyl)amino)phenyl)-N'-1,2,3,4-tetrahydroacridin-9-ylacetohydrazide; Homo sapiens [Elsinghorst 2009]
- 0.0000165 mM for 3-([7-[methyl(3-[[(methylamino)oxy]carbonyl]benzyl)amino]heptyl]oxy)-9H-xanthen-9-one (pH 8.0, 37°C); Homo sapiens [Rizzo 2009]
- 0.000017 mM for 3,3'-[butane-1,4-diylbis(oxy)]bis(5,8,9,13b-tetrahydro-6H-isoquinolino[1,2-a]isoquinoline) (pH and temperature not specified in the publication); Equus caballus [Schulze 2010]
- 0.000017 mM for 3,3'-[pentane-1,5-diylbis(oxy)]bis(5,8,9,13b-tetrahydro-6H-isoquinolino[1,2-a]isoquinoline) (pH and temperature not specified in the publication); Equus caballus [Schulze 2010]
- 0.000017 mM for N,N-dibutyl-8-[4-[(diethylamino)methyl]phenoxy]octan-1-amine (pH and temperature not specified in the publication); Equus caballus [Yu 2010]
- 0.0000213 mM for N-[[1-(2,3-dihydro-1H-inden-2-yl)piperidin-3-yl]methyl]-N-(2-methoxyethyl)naphthalene-2-carboxamide (pH 8.0, 25°C); Homo sapiens [Kosak 2018]
- 0.000022 mM for (3aS)-3a,8-dimethyl-1-(2-phenylethyl)-1,2,3,3a,8,8a-hexahydropyrrolo[2,3-b]indol-5-yl cyclohexylcarbamate (pH not specified in the publication, at 37°C); Mus musculus [Takahashi 2010]
- 0.000023 mM for tacrine (pH and temperature not specified in the publication); Homo sapiens [Korabecny 2010]
- 0.000024 mM for eserine (pH 7.8, versus butyrylthiocholine); Potamopyrgus antipodarum [Gagnaire 2008]
- 0.0000255 mM for N-(4-(8,9,10,11-tetrahydro-6H-azocino[2,1-b]quinazolin-13(7H)-ylideneamino)butyl)-N-(3-(8,9,10,11-tetrahydro-6H-azocino[2,1-b]quinazolin-13(7H)-ylideneamino)propyl)-pivalamide (in 100 mM potassium dihydrogen phosphate buffer, pH 8.0, at 25°C); Equus caballus [Chen 2011]
- 0.000026 mM for 10-[4-[(diethylamino)methyl]phenoxy]-N,N-dipropyldecan-1-amine (pH and temperature not specified in the publication); Equus caballus [Yu 2010]
- 0.000027 mM for (13E,13'Z)-N,N'-hexane-1,6-diylbis(6,7,8,9,10,11-hexahydro-13H-azocino[2,1-b]quinazolin-13-imine) (pH and temperature not specified in the publication); Equus caballus [Chen 2011]
- 0.000027 mM for 10-[4-[(diethylamino)methyl]phenoxy]-N,N-diethyldecan-1-amine (pH and temperature not specified in the publication); Equus caballus [Yu 2010]
- 0.000027 mM for 3,3'-[hexane-1,6-diylbis(oxy)]bis(7-methyl-5,8,9,13b-tetrahydro-6H-isoquinolino[1,2-a]isoquinolinium) diiodide (pH and temperature not specified in the publication); Equus caballus [Schulze 2010]
- 0.000028 mM for 2-(benzylaminocarbonyloxy-)-5-O-(1-naphthoyl)-1,4:3,6-dianhydro-D-glucitol (pH 7.4, 37°C); Homo sapiens [Carolan 2008]
- 0.000032 mM for (2xi)-1,4:3,6-dianhydro-2-O-(benzylcarbamoyl)-5-O-[[(naphthalen-2-ylcarbonyl)oxy]carbonyl]-D-arabino-hexitol (pH 7.4, 37°C); Homo sapiens [Carolan 2008]
- 0.000033 mM for N-ethyl-N-(4-[[10-(4-methylpiperazin-1-yl)decyl]oxy]benzyl)ethanamine (pH and temperature not specified in the publication); Equus caballus [Yu 2010]
- 0.000034 mM for eserine (pH 7.8, versus acetylthiocholine); Potamopyrgus antipodarum [Gagnaire 2008]
- 0.000036 mM for 3,3'-[dodecane-1,12-diylbis(oxy)]bis(7-methyl-5,8,9,13b-tetrahydro-6H-isoquinolino[1,2-a]isoquinolinium) diiodide (pH and temperature not specified in the publication); Equus caballus [Schulze 2010]
- 0.0000377 mM for N-(4-(8,9,10,11-tetrahydro-6H-azocino[2,1-b]quinazolin-13(7H)-ylideneamino)butyl)-N-(3-(8,9,10,11-tetrahydro-6H-azocino[2,1-b]quinazolin-13(7H)-ylideneamino)propyl)-methacrylamide (in 100 mM potassium dihydrogen phosphate buffer, pH 8.0, at 25°C); Equus caballus [Chen 2011]
- 0.00003824 mM for (+/-)-N-((1-(2,3-dihydro-1H-inden-2-yl)piperidin-3-yl)methyl)-N-(3-methoxypropyl)-2-naphthamide (pH 8.0, 25°C); Homo sapiens [Kosak 2018]
- 0.0000383 mM for 6-methoxy-3-(4-methylphenyl)-2H-chromen-2-one (pH 8.0, 37°C); Homo sapiens [Rizzo 2009]
- 0.0000397 mM for 4,4'-(3-oxopentane-1,5-diyl)bis(N,N-dimethyl-N-prop-2-en-1-ylanilinium) dibromide (pH 7.4, 22°C, large fish); Parophrys vetulus [Rodriguez-Fuentes 2008]
- 0.00004 mM for N-hexyl-7-methoxy-1,2,3,4-tetrahydroacridin-9-amine hydrochloride (pH and temperature not specified in the publication); Homo sapiens [Korabecny 2010]
- 0.0000415 mM for 7-methoxy-3-(3-methylphenyl)-2H-chromen-2-one (pH 8.0, 37°C); Homo sapiens [Rizzo 2009]
- 0.0000431 mM for N-(4-(8,9,10,11-tetrahydro-6H-azocino[2,1-b]quinazolin-13(7H)-ylideneamino)butyl)-N-(3-(8,9,10,11-tetrahydro--6H-azocino[2,1-b]quinazolin-13(7H)-ylideneamino)propyl)-acetamide (in 100 mM potassium dihydrogen phosphate buffer, pH 8.0, at 25°C); Equus caballus [Chen 2011]
- 0.0000448 mM for 6,7-dimethoxy-3-(3-methylphenyl)-2H-chromen-2-one (pH 8.0, 37°C); Homo sapiens [Rizzo 2009]
- 0.0000463 mM for N-(4-(8,9,10,11-tetrahydro-6H-azocino[2,1-b]quinazolin-13(7H)-ylideneamino)butyl)-N-(3-(8,9,10,11-tetrahydro-6H-azocino[2,1-b]quinazolin-13(7H)-ylideneamino)propyl)-propionamide (in 100 mM potassium dihydrogen phosphate buffer, pH 8.0, at 25°C); Equus caballus [Chen 2011]
- 0.000047 mM for 3,3'-[pentane-1,5-diylbis(oxy)]bis(7-methyl-5,8,9,13b-tetrahydro-6H-isoquinolino[1,2-a]isoquinolinium) diiodide (pH and temperature not specified in the publication); Equus caballus [Schulze 2010]
- 0.000048 mM for 8-[4-[(diethylamino)methyl]phenoxy]-N,N-diethyloctan-1-amine (pH and temperature not specified in the publication); Equus caballus [Yu 2010]
- 0.000048 mM for xanthostigmine; Homo sapiens [Rizzo 2009]
- 0.00005 mM for tacrine (pH 8.0, 37°C); Equus caballus [Liu 2017]
- 0.000051 mM for 1,4:3,6-dianhydro-2-O-(benzylcarbamoyl)-5-O-nitro-D-threo-hexitol (pH 7.4, 37°C); Homo sapiens [Carolan 2008]
- 0.000051 mM for 3,3'-[butane-1,4-diylbis(oxy)]bis(7-methyl-5,8,9,13b-tetrahydro-6H-isoquinolino[1,2-a]isoquinolinium) diiodide (pH and temperature not specified in the publication); Equus caballus [Schulze 2010]
- 0.0000514 mM for (Z)-N1-methyl-N4-(8,9,10,11-tetrahydro-6H-azocino[2,1-b]quinazolin-13(7H)-ylidene)-N1-(3-((E)-8,9,10,11-tetrahydro-6H-azocino[2,1-b]quinazolin-13(7H)-ylideneamino)propyl)-butane-1,4-diamine (in 100 mM potassium dihydrogen phosphate buffer, pH 8.0, at 25°C); Equus caballus [Chen 2011]
- 0.0000574 mM for 7-methoxy-2-(3-methylphenyl)-4H-chromen-4-one (pH 8.0, 37°C); Homo sapiens [Rizzo 2009]
- 0.0000594 mM for 3-(4-methylphenyl)-2H-chromen-2-one (pH 8.0, 37°C); Homo sapiens [Rizzo 2009]

References:
[Riov 1973] Riov, J.; Jaffe, M.J. Cholinesterases from plant tissues (1973), Plant Physiol., 51, 520-528.
[Graham 1995] Graham, S.G.; Crossley, A.W.A. The characteristics of the inhibition of serum cholinesterase by metoclopramide (1995), Eur. J. Clin. Pharmacol., 48, 225-228.
[Masson 2001] Masson, P.; Xie, W.; Froment, M.T.; Lockridge, O. Effects of mutations of active site residues and amino acids interacting with the W loop on substrate activation of butyrylcholinesterase (2001), Biochim. Biophys. Acta, 1544, 166-176.
[Saxena 2003] Saxena, A.; Fedorko, J.M.; Vinayaka, C.R.; Medhekar, R.; Radic, Z.; Taylor, P.; Lockridge, O.; Doctor, B.P. Aromatic amino-acid residues at the active and peripheral anionic sites control the binding of E2020 (Aricept) to cholinesterases (2003), Eur. J. Biochem., 270, 4447-4458.
[Primozic 2003] Primozic, I.; Hrenar, T.; Tomic, S.; Meic, Z. Stereoselective hydrolysis of quaternary quinuclidinium benzoates catalyzed by butyrylcholinesterase (2003), Eur. J. Org. Chem., 2003, 295-301.
[Zhan 2003] Zhan, C.G.; Zheng, F.; Landry, D.W. Fundamental reaction mechanism for cocaine hydrolysis in human butyrylcholinesterase (2003), J. Am. Chem. Soc., 125, 2462-2474.
[Cengiz 2002] Cengiz, D.; Cokugras, A.N.; Tezcan, E.F. A new perspective on thermal inactivation kinetics of human serum butyrylcholinesterase (2002), J. Protein Chem., 21, 145-149.
[Kucukkilinc 2005] Kucukkilinc, T.; Ozer, I. Inhibition of human plasma cholinesterase by malachite green and related triarylmethane dyes: mechanistic implications (2005), Arch. Biochem. Biophys., 440, 118-122.
[Kovarik 2006] Kovarik, Z.; Ciban, N.; Radic, Z.; Simeon-Rudolf, V.; Taylor, P. Active site mutant acetylcholinesterase interactions with 2-PAM, HI-6, and DDVP (2006), Biochem. Biophys. Res. Commun., 342, 973-978.
[Kamal 2006] Kamal, M.A.; Al-Jafari, A.A.; Yu, Q.S.; Greig, N.H. Kinetic analysis of the inhibition of human butyrylcholinesterase with cymserine (2006), Biochim. Biophys. Acta, 1760, 200-206.
[Darvesh 2004] Darvesh, S.; McDonald, R.S.; Penwell, A.; Conrad, S.; Darvesh, K.V.; Mataija, D.; Gomez, G.; Caines, A.; Walsh, R.; Martin, E. Structure-activity relationships for inhibition of human cholinesterases by alkyl amide phenothiazine derivatives (2004), Bioorg. Med. Chem., 13, 211-222.
[Zhan 2005] Zhan, C.G.; Gao, D. Catalytic mechanism and energy barriers for butyrylcholinesterase-catalyzed hydrolysis of cocaine (2005), Biophys. J., 89, 3863-3872.
[Cerasoli 2005] Cerasoli, D.M.; Griffiths, E.M.; Doctor, B.P.; Saxena, A.; Fedorko, J.M.; Greig, N.H.; Yu, Q.S.; Huang, Y.; Wilgus, H.; Karatzas, C.N.; Koplovitz, I.; Lenz, D.E. In vitro and in vivo characterization of recombinant human butyrylcholinesterase (Protexia) as a potential nerve agent bioscavenger (2005), Chem. Biol. Interact., 157-158, 363-365.
[Lin 2005] Lin, G.; Lee, Y.R.; Liu, Y.C.; Wu, Y.G. Ortho effects for inhibition mechanisms of butyrylcholinesterase by o-substituted phenyl N-butyl carbamates and comparison with acetylcholinesterase, cholesterol esterase, and lipase (2005), Chem. Res. Toxicol., 18, 1124-1131.
[Domenech 1991] Domenech, C.E.; Garrido, M.N.; Lisa, T.A. Pseudomonas aeruginosa cholinesterase and phosphorylcholine phosphatase: two enzymes contributing to corneal infection (1991), FEMS Microbiol. Lett., 66, 131-135.
[Chiou 2005] Chiou, S.Y.; Lai, G.W.; Tsai, Y.H.; Lee, Y.R.; Lin, L.Y.; Lin, G.L. Kinetics and mechanisms of acetylcholinesterase and butyrylcholinesterase inhibition by cardiovascular drugs and benzodiazepines (2005), J. Chin. Chem. Soc., 52, 843-848.
[Gagnaire 2008] Gagnaire, B.; Geffard, O.; Xuereb, B.; Margoum, C.; Garric, J. Cholinesterase activities as potential biomarkers: Characterization in two freshwater snails, Potamopyrgus antipodarum (Mollusca, Hydrobiidae, Smith 1889) and Valvata piscinalis (Mollusca, Valvatidae, Mueller 1774) (2008), Chemosphere, 71, 553-560.
[Caselli 2006a] Caselli, F.; Gastaldi, L.; Gambi, N.; Fabbri, E. In vitro characterization of cholinesterases in the earthworm Eisenia andrei (2006), Comp. Biochem. Physiol. C, 143, 416-421.
[Caselli 2006b] Caselli, F.; Gastaldi, L.; Gambi, N.; Fabbri, E. In vitro characterization of cholinesterases in the earthworm Eisenia andrei (2006), Comp. Biochem. Physiol. C, 143C, 416-421.
[Yuecel 2008] Yuecel, Y.Y.; Tacal, O.; Ozer, I. Comparative effects of cationic triarylmethane, phenoxazine and phenothiazine dyes on horse serum butyrylcholinesterase (2008), Arch. Biochem. Biophys., 478, 201-205.
[Pan 2008] Pan, L.; Tan, J.H.; Hou, J.Q.; Huang, S.L.; Gu, L.Q.; Huang, Z.S. Design, synthesis and evaluation of isaindigotone derivatives as acetylcholinesterase and butyrylcholinesterase inhibitors (2008), Bioorg. Med. Chem. Lett., 18, 3790-3793.
[Calic 2008] Calic, M.; Bosak, A.; Kuca, K.; Kovarik, Z. Interactions of butane, but-2-ene or xylene-like linked bispyridinium para-aldoximes with native and tabun-inhibited human cholinesterases (2008), Chem. Biol. Interact., 175, 305-308.
[Rizzo 2009] Rizzo, S.; Cavalli, A.; Ceccarini, L.; Bartolini, M.; Belluti, F.; Bisi, A.; Andrisano, V.; Recanatini, M.; Rampa, A. Structure-activity relationships and binding mode in the human acetylcholinesterase active site of pseudo-irreversible inhibitors related to xanthostigmine (2009), ChemMedChem, 4, 670-679.
[Rodriguez-Fuentes 2008] Rodriguez-Fuentes, G.; Armstrong, J.; Schlenk, D. Characterization of muscle cholinesterases from two demersal flatfish collected near a municipal wastewater outfall in Southern California (2008), Ecotoxicol. Environ. Saf., 69, 466-471.
[Darvesh 2008] Darvesh, S.; Darvesh, K.V.; McDonald, R.S.; Mataija, D.; Walsh, R.; Mothana, S.; Lockridge, O.; Martin, E. Carbamates with differential mechanism of inhibition toward acetylcholinesterase and butyrylcholinesterase (2008), J. Med. Chem., 51, 4200-4212.
[Carolan 2008] Carolan, C.G.; Dillon, G.P.; Gaynor, J.M.; Reidy, S.; Ryder, S.A.; Khan, D.; Marquez, J.F.; Gilmer, J.F. Isosorbide-2-carbamate esters: potent and selective butyrylcholinesterase inhibitors (2008), J. Med. Chem., 51, 6400-6409.
[Debord 2009] Debord, J.; Harel, M.; Verneuil, B.; Bollinger, J.; Dantoine, T. Microcalorimetric study of the inhibition of butyrylcholinesterase by paraoxon (2009), Anal. Biochem., 389, 97-101.
[Katalinic 2010] Katalinic, M.; Rusak, G.; Domacinovic Barovic, J.; Sinko, G.; Jelic, D.; Antolovic, R.; Kovarik, Z. Structural aspects of flavonoids as inhibitors of human butyrylcholinesterase (2010), Eur. J. Med. Chem., 45, 186-192.
[Elsinghorst 2009] Elsinghorst, P.W.; Haertig, W.; Goldhammer, S.; Grosche, J.; Guetschow, M. A gorge-spanning, high-affinity cholinesterase inhibitor to explore beta-amyloid plaques (2009), Org. Biomol. Chem., 7, 3940-3946.
[Takahashi 2010] Takahashi, J.; Hijikuro, I.; Kihara, T.; Murugesh, M.; Fuse, S.; Tsumura, Y.; Akaike, A.; Niidome, T.; Takahashi, T.; Sugimoto, H. Design, synthesis and evaluation of carbamate-modified (-)-N1-phenethylnorphysostigmine derivatives as selective butyrylcholinesterase inhibitors (2010), Bioorg. Med. Chem. Lett., 20, 1721-1723.
[Schulze 2010] Schulze, M.; Siol, O.; Decker, M.; Lehmann, J. Bivalent 5,8,9,13b-tetrahydro-6H-isoquino[1,2-a]isoquinolines and -isoquinolinium salts: Novel heterocyclic templates for butyrylcholinesterase inhibitors (2010), Bioorg. Med. Chem. Lett., 20, 2946-2949.
[Yu 2010] Yu, L.; Cao, R.; Yi, W.; Yan, Q.; Chen, Z.; Ma, L.; Peng, W.; Song, H. Synthesis of 4-[(diethylamino)methyl]-phenol derivatives as novel cholinesterase inhibitors with selectivity towards butyrylcholinesterase (2010), Bioorg. Med. Chem. Lett., 20, 3254-3258.
[Korabecny 2010] Korabecny, J.; Musilek, K.; Holas, O.; Binder, J.; Zemek, F.; Marek, J.; Pohanka, M.; Opletalova, V.; Dohnal, V.; Kuca, K. Synthesis and in vitro evaluation of N-alkyl-7-methoxytacrine hydrochlorides as potential cholinesterase inhibitors in Alzheimer disease (2010), Bioorg. Med. Chem. Lett., 20, 6093-6095.
[Chen 2011] Chen, X.; Tikhonova, I.G.; Decker, M. Probing the mid-gorge of cholinesterases with spacer-modified bivalent quinazolinimines leads to highly potent and selective butyrylcholinesterase inhibitors (2011), Bioorg. Med. Chem., 19, 1222-1235.
[Torres 2012] Torres, J.M.; Lira, A.F.; Silva, D.R.; Guzzo, L.M.; SantAnna, C.M.; Kuemmerle, A.E.; Rumjanek, V.M. Structural insights into cholinesterases inhibition by harmane beta-carbolinium derivatives: A kinetics-molecular modeling approach (2012), Phytochemistry, 81, 24-30.
[Meirer 2016] Meirer, K.; Glatzel, D.; Kretschmer, S.; Wittmann, S.K.; Hartmann, M.; Bloecher, R.; Angioni, C.; Geisslinger, G.; Steinhilber, D.; Hofmann, B.; Fuerst, R.; Proschak, E. Design, synthesis and cellular characterization of a dual inhibitor of 5-lipoxygenase and soluble epoxide hydrolase (2016), Molecules, 22, 45.
[Saxena 2018] Saxena, A.; Belinskaya, T.; Schopfer, L.M.; Lockridge, O. Characterization of butyrylcholinesterase from porcine milk (2018), Arch. Biochem. Biophys., 652, 38-49 .
[Bhakta 2016] Bhakta, H.K.; Park, C.H.; Yokozawa, T.; Min, B.S.; Jung, H.A.; Choi, J.S. Kinetics and molecular docking studies of loganin, morroniside and 7-O-galloyl-D-sedoheptulose derived from Corni fructus as cholinesterase and beta-secretase 1 inhibitors (2016), Arch. Pharm. Res., 39, 794-805 .
[Ali 2018] Ali, M.Y.; Seong, S.H.; Jung, H.A.; Jannat, S.; Choi, J.S. Kinetics and molecular docking of dihydroxanthyletin-type coumarins from Angelica decursiva that inhibit cholinesterase and BACE1 (2018), Arch. Pharm. Res., 41, 753-764 .
[Liu 2017] Liu, Z.; Fang, L.; Zhang, H.; Gou, S.; Chen, L. Design, synthesis and biological evaluation of multifunctional tacrine-curcumin hybrids as new cholinesterase inhibitors with metal ions-chelating and neuroprotective property (2017), Bioorg. Med. Chem., 25, 2387-2398 .
[Mohammed 2017] Mohammed, A.; Sneathen, J.; Frojen, S.G.; Kuo, L.; Dupureur, C.M. Stereospecific cholinesterase inhibition by O,S-diethylphenylphosphonothioate (2017), Bioorg. Med. Chem., 25, 3053-3058 .
[Nakayama 2017] Nakayama, K.; Schwans, J.P.; Sorin, E.J.; Tran, T.; Gonzalez, J.; Arteaga, E.; McCoy, S.; Alvarado, W. Synthesis, biochemical evaluation, and molecular modeling studies of aryl and arylalkyl di-n-butyl phosphates, effective butyrylcholinesterase inhibitors (2017), Bioorg. Med. Chem., 25, 3171-3181 .
[Dafferner 2017] Dafferner, A.J.; Lushchekina, S.; Masson, P.; Xiao, G.; Schopfer, L.M.; Lockridge, O. Characterization of butyrylcholinesterase in bovine serum (2017), Chem. Biol. Interact., 266, 17-27 .
[Terali 2018] Terali, K.; Dalmizrak, O.; Hoti, Q.; Ozer, N. Evaluation of the inhibitory effect of abamectin on mammalian butyrylcholinesterase enzyme kinetic and molecular docking studies (2018), J. Environ. Sci. Health B, 8, 1-6 .
[Zorbaz 2018] Zorbaz, T.; Malinak, D.; Marakovic, N.; Macek Hrvat, N.; Zandona, A.; Novotny, M.; Skarka, A.; Andrys, R.; Benkova, M.; Soukup, O.; Katalinic, M.; Kuca, K.; Kovarik, Z.; Musilek, K. Pyridinium oximes with ortho-positioned chlorine moiety exhibit improved physicochemical properties and efficient reactivation of human acetylcholinesterase inhibited by several nerve agents (2018), J. Med. Chem., 61, 10753-10766 .
[Kosak 2018] Kosak, U.; Brus, B.; Knez, D.; Zakelj, S.; Trontelj, J.; Pislar, A.; Sink, R.; Jukic, M.; Zivin, M.; Podkowa, A.; Nachon, F.; Brazzolotto, X.; Stojan, J.; Kos, J.; Coquelle, N.; Salat, K.; Colletier, J.P.; Gobec, S. The magic of crystal structure-based inhibitor optimization development of a butyrylcholinesterase inhibitor with picomolar affinity and in vivo activity (2018), J. Med. Chem., 61, 119-139 .
[Petrov 2018] Petrov, K.A.; Kharlamova, A.D.; Lenina, O.A.; Nurtdinov, A.R.; Sitdykova, M.E.; Ilyin, V.I.; Zueva, I.V.; Nikolsky, E.E. Specific inhibition of acetylcholinesterase as an approach to decrease muscarinic side effects during myasthenia gravis treatment (2018), Sci. Rep., 8, 304 .